A KEGG ortholog group

## Reactions catalysed
- Coumermycin D + 2 Pyrrole-2-carbonyl-[pcp] <=> Coumermycin A1 (R06768)
- Novclobiocin 104 + Pyrrole-2-carbonyl-[pcp] <=> Clorobiocin (R06775)
- Pyrrole-2-carboxyl-[pcp] + S-Adenosyl-L-methionine <=> 5-Methyl-pyrrole-2-carboxyl-[pcp] + S-Adenosyl-L-homocysteine (R06749)

## Pathways
- Novobiocin biosynthesis (map00401)
- Biosynthesis of secondary metabolites (map01110)

Name of this ortholog: clorobiocin/coumermycin A biosynthesis protein CloN6/CouN6
KEGG ortholog K12722
Symbol: cloN6, couN6

## References
- Pojer F et al. Molecular cloning and sequence analysis of the clorobiocin biosynthetic gene cluster: new insights into the biosynthesis of aminocoumarin antibiotics. Microbiology 148:3901-11 (2002) doi:10.1099/00221287-148-12-3901
- Sattely ES et al. Total biosynthesis: in vitro reconstitution of polyketide and nonribosomal peptide pathways. Nat Prod Rep 25:757-93 (2008) doi:10.1039/b801747f
